Reaction: 1-18:2(9Z,12Z)-2-lysophosphatidylcholine (MNXM1091653) + (9Z,12Z,15Z)-octadecatrienoyl-CoA (MNXM1104785) = Phosphatidylcholine(18:2(9Z,12Z)/18:3(9Z,12Z,15Z)) (MNXM1093783) + CoA (MNXM727276)
Not balanced or not checked.
Compounds:
- 1-18:2(9Z,12Z)-2-lysophosphatidylcholine (MNXM1091653; biggM:1agpc182)
- (9Z,12Z,15Z)-octadecatrienoyl-CoA (MNXM1104785; chebi:74034), C39H60N7O17P3S, charge -4, SMILES CC/C=C\C/C=C\C/C=C\CCCCCCCC(=O)SCCNC(=O)CCNC(=O)[C@H](O)C(C)(C)COP(=O)([O-])OP(=O)([O-])OC[C@H]1O[C@@H](N2C=NC3=C2N=CN=C3N)[C@H](O)[C@@H]1OP(=O)([O-])[O-]
- Phosphatidylcholine(18:2(9Z,12Z)/18:3(9Z,12Z,15Z)) (MNXM1093783; biggM:pc182n6183n3)
- CoA (MNXM727276; chebi:57287), C21H32N7O16P3S, charge -4, SMILES CC(C)(COP(=O)([O-])OP(=O)([O-])OC[C@H]1O[C@@H](N2C=NC3=C2N=CN=C3N)[C@H](O)[C@@H]1OP(=O)([O-])[O-])[C@@H](O)C(=O)NCCC(=O)NCCS

The same reaction in each source database:
- BiGG: Coenzyme A + Phosphatidylcholine(18:2(9Z,12Z)/18:3(9Z,12Z,15Z)) = Alpha-Linolenoyl-CoA + 1-18:2(9Z,12Z)-2-lysophosphatidylcholine

Names: 2-lysophosphatidylcholine O-acyl transferase (18:2(9Z,12Z)/18:3(9Z,12Z,15Z))

Source identifiers: BiGG LPCAT_LNA_ALNA_sn2_c
MetaNetX MNXR159271
